Relations of Homo sapiens betaine aldehyde in Recon X, through Pathway Commons
Pathway Commons derived these pairs by rule from the database's reactions. Any PMIDs belong to those reactions, and may not test the pair.

betaine aldehyde is produced from FAD [PMID 15321791]; choline [PMID 12951056, 14429690, 15321791]; glycine betaine [PMID 7646513, 10505788].
betaine aldehyde is used to produce glycine betaine [PMID 7646513, 10505788, 15321791, 20207735].